Organism: Homo sapiens

Receptors in cell-cell communication lists:
- LRP1 (Prolow-density lipoprotein receptor-related protein 1): listed by Baccin 2019 (via LIANA), CellTalkDB, Cellinker (via LIANA), ConnectomeDB2025, LIANA consensus, LRdb, NicheNet v1, NicheNet v2, OmniPath ligrecextra, Ramilowski 2015, Raredon 2019, connectomeDB2020, iTALK; secreted ligand; literature supported; stimulation; Protease inhibition; PMID 8626456, 15131125
- F12 (Coagulation factor XII): listed by NicheNet v2
- SDC2 (Syndecan-2): listed by NicheNet v1; predicted

Ligand: SERPINA1
Protein name: Alpha-1-antitrypsin